Pathway figure: Proposed mechanistic pathway illustrating the role of Vitamin E in modulating neuroinflammation, oxidative stress, and neurodegeneration
Paper: Shifting Perspectives on the Role of Tocotrienol vs. Tocopherol in Brain Health: A Scoping Review. Rabiatul Adawiyah Razali, et al. Int J Mol Sci. 2025 Jul;26(13). PMC12249695, F5
Automatic matches of the figure's words to Homo sapiens gene names (unchecked): VIT, SOD1, SOD2, SOD3, IL6, IL1A, IL1B, TNF, MAPT

Caption: Proposed mechanistic pathway illustrating the role of Vitamin E in modulating neuroinflammation, oxidative stress, and neurodegeneration. Inflammatory stimuli initiate a cascade involving increased reactive oxygen species (ROS), elevated pro-inflammatory cytokines (e.g., TNF-α, IL-6, IL-1β), oxidative damage, and microglial activation. These processes contribute to neuronal damage, white matter loss, hippocampal atrophy, and ultimately cognitive impairment. Downstream consequences include protein misfolding, tau pathology, and amyloid plaque deposition, which collectively drive neurodegenerative diseases such as Alzheimer’s and Parkinson’s disease. Vitamin E acts at multiple levels of this pathway, reducing oxidative stress (↓ MDA, ↑ catalase and glutathione), inhibiting inflammatory signaling (↓ NF-κB activation), attenuating microglial activation, preserving brain volume and white matter integrity, and supporting cognitive performance
